5-methylaminomethyl-2-(Se-phospho)selenouridine34 phosphohydrolase
KEGG reaction R12583

Equation
5-Methylaminomethyl-2-(Se-phospho)selenouridine in tRNA + H2O <=> 5-Methylaminomethyl-2-selenouridine in tRNA + Orthophosphate

Compounds
* H2O (C00001, H2O)
* Orthophosphate (C00009, H3PO4)
* 5-Methylaminomethyl-2-(Se-phospho)selenouridine in tRNA (C22267, C11H19N3O11P2Se(C5H8O6PR)n(C5H8O6PR)n)
* 5-Methylaminomethyl-2-selenouridine in tRNA (C22268, C11H18N3O8PSe(C5H8O6PR)n(C5H8O6PR)n)

Enzymes
* tRNA 2-selenouridine synthase (EC 2.9.1.3)

Cross-references
* RHEA: 60179
